Pathway: NAD(+) biosynthesis
Organism: Escherichia coli O8 (strain IAI1)

Class: Cofactor biosynthesis

Sub-pathway: nicotinate D-ribonucleotide from nicotinate
Step 1 of 1: Nicotinate phosphoribosyltransferase, gene pncB (ECIAI1_0972), UniProt B7M860, EC 6.3.4.21
  5-phospho-alpha-D-ribose 1-diphosphate + nicotinate + ATP + H2O = nicotinate beta-D-ribonucleotide + ADP + phosphate + diphosphate [RHEA:36163]
  Evidence for the pathway: by sequence model

Sub-pathway: deamido-NAD(+) from nicotinate D-ribonucleotide
Step 1 of 1: Probable nicotinate-nucleotide adenylyltransferase, gene nadD (ECIAI1_0623), UniProt B7M5G6, EC 2.7.7.18
  nicotinate beta-D-ribonucleotide + ATP + H(+) = deamido-NAD(+) + diphosphate [RHEA:22860]
  Evidence for the pathway: by sequence model

Sub-pathway: NAD(+) from deamido-NAD(+) (ammonia route)
Step 1 of 1: NH(3)-dependent NAD(+) synthetase, gene nadE (ECIAI1_1801), UniProt B7M1F2, EC 6.3.1.5
  deamido-NAD(+) + NH4(+) + ATP = AMP + diphosphate + NAD(+) + H(+) [RHEA:21188]
  Function: Catalyzes the ATP-dependent amidation of deamido-NAD to form NAD. Uses ammonia as a nitrogen source.
  Evidence for the pathway: by sequence model

Sub-pathway: quinolinate from iminoaspartate
Step 1 of 1: Quinolinate synthase, gene nadA (ECIAI1_0718), UniProt B7M6B3, EC 2.5.1.72
  iminosuccinate + dihydroxyacetone phosphate => quinolinate + phosphate + 2 H2O + H(+) [RHEA:25888]
  Cofactors: [4Fe-4S] cluster
  Location: Cytoplasm
  Function: Catalyzes the condensation of iminoaspartate with dihydroxyacetone phosphate to form quinolinate.
  Evidence for the pathway: by sequence model
